Reaction: a negatively supercoiled DNA (MNXM12437) + ADP (MNXM40333) + phosphate (MNXM9) = ATP (MNXM3) + a double stranded DNA (MNXM732077)
Not balanced or not checked.
Compounds:
- a negatively supercoiled DNA (MNXM12437; metacycM:Negatively-super-coiled-DNAs)
- ADP (MNXM40333; chebi:456216), C10H12N5O10P2, charge -3, SMILES NC1=NC=NC2=C1N=CN2[C@@H]1O[C@H](COP(=O)([O-])OP(=O)([O-])[O-])[C@@H](O)[C@H]1O
- phosphate (MNXM9; chebi:43474), HO4P, charge -2, SMILES [H]OP(=O)([O-])[O-]
- ATP (MNXM3; chebi:30616), C10H12N5O13P3, charge -4, SMILES NC1=NC=NC2=C1N=CN2[C@@H]1O[C@H](COP(=O)([O-])OP(=O)([O-])OP(=O)([O-])[O-])[C@@H](O)[C@H]1O
- a double stranded DNA (MNXM732077; metacycM:Double-Stranded-DNAs), C30H42O38P8*10, charge -8, SMILES [*]OP(=O)([O-])OC[C@H]1O[C@@H]([*])C[C@@H]1OP(=O)([O-])OC[C@H]1O[C@@H]([*])C[C@@H]1OP(=O)([O-])OC[C@H]1O[C@@H]([*])C[C@@H]1OP(=O)([O-])O[*].[*]OP(=O)([O-])OC[C@H]1O[C@@H]([*])C[C@@H]1OP(=O)([O-])OC[C@H]1O[C@@H]([*])C[C@@H]1OP(=O)([O-])OC[C@H]1O[C@@H]([*])C[C@@H]1OP(=O)([O-])O[*]

The same reaction in each source database:
- MetaCyc: a double stranded DNA + ATP => a negatively supercoiled DNA + ADP + phosphate

Names: DNA topoisomerase (ATP-hydrolyzing)
EC numbers: 5.6.2.2 (DNA topoisomerase (ATP-hydrolyzing))
Source identifiers: MetaCyc 5.99.1.3-RXN
MetaNetX MNXR115632
